Glycerophospholipid metabolism in Staphylococcus aureus (strain MRSA252)

Class: Membrane lipid metabolism

Member: Glycerol-3-phosphate dehydrogenase [NAD(P)+], gene gpsA (SAR1483), UniProt Q6GGT7, EC 1.1.1.94
  dihydroxyacetone phosphate + NADH + H(+) => sn-glycerol 3-phosphate + NAD(+) [RHEA:11092]
  dihydroxyacetone phosphate + NADPH + H(+) => sn-glycerol 3-phosphate + NADP(+) [RHEA:11096]
  Location: Cytoplasm
  Evidence for the pathway: by sequence model
Member: Heptaprenylglyceryl phosphate synthase, gene pcrB (SAR1998), UniProt Q6GFF1, EC 2.5.1.n9
  sn-glycerol 1-phosphate + all-trans-heptaprenyl diphosphate = 3-heptaprenyl-sn-glycero-1-phosphate + diphosphate [RHEA:33495]
  Cofactors: Mg(2+)
  Function: Prenyltransferase that catalyzes in vivo the transfer of the heptaprenyl moiety of heptaprenyl pyrophosphate (HepPP; 35 carbon atoms) to the C3 hydroxyl of sn-glycerol-1-phosphate (G1P), producing heptaprenylglyceryl phosphate (HepGP). This reaction is an ether-bond-formation step in the biosynthesis of archaea-type G1P-based membrane lipids found in Bacillales.
  Evidence for the pathway: by sequence model
